Pathway figure: Genes known to cause kidney cancer and their relationship with the mammalian target of rapamycin signaling pathway
Paper: Non-Clear Cell Renal Cell Carcinoma: Does the Mammalian Target of Rapamycin Represent a Rational Therapeutic Target?. Laurence Albiges, et al. Oncologist. 2012 Aug;17(8):1051-1062. PMC3425523, F4
Automatic matches of the figure's words to Homo sapiens gene names (unchecked): HGF, FNIP1, FNIP2, TSC2, FLCN, TSC1, RHEB, FH, VHL

Caption: Genes known to cause kidney cancer and their relationship with the mammalian target of rapamycin signaling pathway. MET receptor activation results in physiological processes, including proliferation, invasion, and angiogenesis. Phosphorylation of protein kinase B downregulates tuberous sclerosis complex, increasing mammalian target of rapamycin complex 1 activity, which results in enhanced hypoxia-inducible factor (HIF)-mediated transcription. Mutations to fumarate hydrogenase and succinate dehydrogenase impair prolyl hydroxylase activity, causing dysregulation in HIF degradation.Abbreviations: Akt, protein kinase B; AMPK, AMP-activated protein kinase; FH, fumarate hydrogenase; FLCN, folliculin; FNIP, folliculin interacting protein; HGF, hepatocyte growth factor; HIF, hypoxia-inducible factors; LKB1, liver kinase B1; MET, hepatocyte growth factor receptor; mTORC1, mammalian target of rapamycin complex 1; mTORC2, mammalian target of rapamycin complex 2; PHD, prolyl hydroxylase; PI3K, phosphatidylinositol 3-kinase; PTEN, phosphatase and tensin homolog; Rheb, Ras-family GTPase; SDH, succinate dehydrogenase; TSC, tuberous sclerosis complex. Reproduced with adaptation from Linehan et al. [] with permission.
